Curated chemical-gene interactions, Comparative Toxicogenomics Database
Organism: Canis lupus familiaris

Effects on cell and tissue processes:
- 2-methylthio-ATP inhibits the reaction [the compound results in increased vasoconstriction], in Coronary Vessels, Arteries (PMID 9369346)
- Adenosine Triphosphate inhibits the reaction [the compound results in increased vasoconstriction], in Coronary Vessels, Arteries (PMID 9369346)
- alpha,beta-methyleneadenosine 5'-triphosphate inhibits the reaction [the compound results in increased vasoconstriction], in Coronary Vessels, Arteries (PMID 9369346)
- Diltiazem inhibits the reaction [the compound results in increased vasoconstriction], in Coronary Vessels, Arteries (PMID 2450235)
- Diltiazem inhibits the reaction [the compound results in increased vasoconstriction], in Optic Nerve, Arteries (PMID 2888679)
- Diltiazem inhibits the reaction [the compound results in increased vasoconstriction], in Coronary Vessels (PMID 6831652)
- Diltiazem inhibits the reaction [the compound results in increased vasoconstriction], in Mesenteric Arteries (PMID 3753099)
- Nifedipine inhibits the reaction [the compound results in increased vasoconstriction], in Coronary Vessels (PMID 6831652)
- Nimodipine inhibits the reaction [the compound results in increased vasoconstriction], in Basilar Artery (PMID 2911823)
- Nitroprusside inhibits the reaction [the compound results in increased vasoconstriction], in Optic Nerve, Arteries (PMID 2888679)
- the compound results in increased vasoconstriction, in Mesenteric Arteries (PMID 3753099)
- the compound results in increased vasoconstriction, in Arteries (PMID 3440780)
- the compound results in increased vasoconstriction, in Coronary Vessels, Arteries (PMID 2450235, 9369346)
- the compound results in increased vasoconstriction, in Optic Nerve, Arteries (PMID 2888679)
- the compound results in increased vasoconstriction, in Coronary Vessels (PMID 10604953, 6831652)
- the compound results in increased vasoconstriction, in Basilar Artery (PMID 2911823)
- the compound results in increased vasoconstriction, in Radial Artery (PMID 11789780)
- Uridine Triphosphate inhibits the reaction [the compound results in increased vasoconstriction], in Coronary Vessels, Arteries (PMID 9369346)
- Verapamil inhibits the reaction [the compound results in increased vasoconstriction], in Arteries (PMID 3440780)
- Verapamil inhibits the reaction [the compound results in increased vasoconstriction], in Coronary Vessels (PMID 6831652)
- Ouabain inhibits the reaction [the compound results in increased vasodilation], in Forelimb, Blood Vessels (PMID 3014299)
- the compound results in increased vasodilation, in Forelimb, Blood Vessels (PMID 3014299)

Compound: Potassium Chloride (MeSH D011189)
